Koduru2022 - Lactobacillus casei LC5 (BioModels MODEL2210190003): Other amino acid metabolism
Organism: Lacticaseibacillus casei
6 reactions and 5 genes.

1. alanine racemase, EC 5.1.1.1
   L-Alanine ⇌ D-Alanine  (cytosol)
   Genes: COBRAProtein88 [BGL52_RS13050]

2. D alanine D alanine ligase reversible, EC 6.3.2.4
   2 D-Alanine + ATP ⇌ ADP + D Alanyl D alanine + H+ + Phosphate  (cytosol)
   Genes: COBRAProtein87 [BGL52_RS00730]

3. D-alanine-D-lactate ligase (reversible), EC 6.1.2.1
   D-Alanine + ATP + D-Lactate ⇌ ADP + D-Alanyl-D-lactate + Phosphate  (cytosol)
   Genes: COBRAProtein87 [BGL52_RS00730]

4. glutamate racemase, EC 5.1.1.3
   D-Glutamate ⇌ L-Glutamate  (cytosol)
   Genes: COBRAProtein283 [BGL52_RS03700]

5. UDP-N-acetylmuramoyl-L-alanine synthetase, EC 6.3.2.8
   L-Alanine + ATP + UDP-N-acetylmuramate → ADP + H+ + Phosphate + UDP-N-acetylmuramoyl-L-alanine  (cytosol)
   Genes: COBRAProtein514 [BGL52_RS08885]

6. UDP-N-acetylmuramoyl-L-alanyl-D-glutamate synthetase, EC 6.3.2.9
   ATP + D-Glutamate + UDP-N-acetylmuramoyl-L-alanine → ADP + H+ + Phosphate + UDP-N-acetylmuramoyl-L-alanyl-D-glutamate  (cytosol)
   Genes: COBRAProtein513 [BGL52_RS06675]

Genes: COBRAProtein87, COBRAProtein88, COBRAProtein283, COBRAProtein513, COBRAProtein514